Target: GPC3+IGF1R
Organism: Homo sapiens
Identifier: complex of P08069_P51654

Regulation collected from pathway and interaction resources:
Signalling regulators without a cited paper, each acts on GPC3+IGF1R: IGF1 [CellPhoneDB]

Intercellular roles and location: plasma membrane, receptor, transmembrane